# BRS3
Organism: Homo sapiens
Identifier: P32247
Protein name: Bombesin receptor subtype-3

Regulation collected from pathway and interaction resources:
- NMB (Neuromedin-B) acts on BRS3 [CellTalkDB, Fantom5, ICELLNET, Ramilowski2015, STRING, connectomeDB2020, iTALK; PMID 8383682, 9920658]
- GRP (Gastrin-releasing peptide) activates BRS3 [CellTalkDB, Fantom5, ICELLNET, Ramilowski2015, STRING, Wang, connectomeDB2020, iTALK; PMID 11112777]
- PPARA (Peroxisome proliferator-activated receptor alpha) induces transcription of BRS3 [ExTRI, GEREDB, NTNU.Curated; PMID 17355223]
- PPARG (Peroxisome proliferator-activated receptor gamma) induces transcription of BRS3 [TRRUST, DoRothEA confidence D; PMID 17355223]
- TFAP2A (Transcription factor AP-2-alpha) induces transcription of BRS3 [ExTRI, GEREDB, NTNU.Curated, TRRUST, DoRothEA confidence D; PMID 17355223]

Intercellular roles and location: cell surface, extracellular, plasma membrane, plasma membrane transmembrane, receptor, transmembrane